Dimethylformamide
Rattus, Comparative Toxicogenomics Database, MeSH D004126

Dimethylformamide results in increased expression of protein:
- CYP2B1, CYP2B2, CYP2E1, GSTP1 (PMID 10547960)

Dimethylformamide results in decreased expression of protein:
- CYP1A1, CYP1A2, CYP2C11 (PMID 10547960)
